ZNF251: pathway-derived functional interactions
Reactome functional interaction network. Organism: Homo sapiens.

ZNF251 is acted on by [expression control] SP2.